Slc12a6 (MGI:MGI:2135960)
Organism: Mus musculus
Type: Gene Ontology causal activity model

Annotated activities:
- Slc12a6 has protein binding; input Stk39 [physical interaction: PMID 12386165]
- Slc12a6 has protein binding; input Oxsr1 [physical interaction: PMID 12386165]
Other statements:
- Slc12a6 (located in axon) [direct assay: PMID 11246162]
- Slc12a6 (located in basolateral plasma membrane) [direct assay: PMID 11246162]
- Slc12a6 (located in not apical plasma membrane) [direct assay: PMID 11246162]